Organism: Staphylococcus aureus (strain NCTC 8325 / PS 47)

Sub-pathway: D-alanine from L-alanine
Step 1 of 1: Alanine racemase 1, gene alr1 (SAOUHSC_02305), UniProt Q9ZAH5, EC 5.1.1.1
  L-alanine = D-alanine [RHEA:20249]
  Cofactors: pyridoxal 5'-phosphate
  Function: Catalyzes the interconversion of L-alanine and D-alanine. May also act on other amino acids.
  Evidence for the pathway: by sequence model
Step 1 of 1: Alanine racemase 2, gene alr2 (SAOUHSC_01400), UniProt Q9EZ08, EC 5.1.1.1
  L-alanine = D-alanine [RHEA:20249]
  Cofactors: pyridoxal 5'-phosphate
  Function: Catalyzes the interconversion of L-alanine and D-alanine. May also act on other amino acids.
  Evidence for the pathway: by sequence model

Pathway: D-alanine biosynthesis (amino-acid biosynthesis) in Staphylococcus aureus (strain NCTC 8325 / PS 47).
